MNXR137455: phosphatidylcholine-diacylglycerol acyltransferase

Reaction: Lecithin + 1,2-Diacylglycerol, yeast-specific = Triglyceride + 1-Acyl-sn-glycerol-3-phosphocholine, yeast-specific
Not balanced or not checked.

The same reaction in each source database:
- ModelSEED rxn13375 (phosphatidylcholine-diacylglycerol acyltransferase; PCDAGAT): Lecithin + 1,2-Diacylglycerol, yeast-specific = Triglyceride + 1-Acyl-sn-glycerol-3-phosphocholine, yeast-specific
